Possible Homo sapiens genes, matched automatically to the figure's text: HSP90B2P, GPX1, GPX2, GPX3, GPX4, GPX5, GPX6, GPX7, GPX8, DECR1, SOD1, SOD2, SOD3, CAT, CRAT, GLYAT, ARSA, AZIN2, GADL1, APEX1, MDH1, ODC1, SLC25A21, ACAT1, MAT1A, AMD1, SRM, PAPOLB

Caption: Ni-oxidative response machinery in C. merolae: antioxidant enzymatic defense and polyamine metabolism. Nickel, upon entering C. merolae cells, causes an increase in ROS levels, which upregulates the enzymatic antioxidant system, polyamine (PA) metabolisms, and heat-shock proteins (HSPs). PAs, in turn, upregulate HSPs and superoxide dismutase (SOD). For a description of timepoints and displayed enzymes, see Table S1. The dotted arrow indicates an upregulation of the metabolic pathway and specific molecular components. The red and green arrows correspond to up- or down-regulation of specific components, respectively. OAD, ornithine/arginine decarboxylase; ADC, arginine decarboxylase; AIH, agmatine iminohydrolase; NCPAH, N-carbamoyl putrescine amidohydrolase; ODC, ornithine decarboxylase; PAPT, putrescine aminopropyl transferase; SPMS, spermine synthase; MAT, methionine adenosyl transferase; SAMDC, S-adenosylmethionine decarboxylase; GPX, glutathione peroxidase, GR, glutathione reductase; CAT, catalase; APX, aspartate peroxidase; MDHAR, monodehydroascorbate reductase; DHAR, dehydroascorbate reductase; NCP, N-carbamoyl putrescine; dcSAM, decarboxylated S-adenosylmethionine; SAM, S-adenosyl methionine; GSH, glutathione; GSSG, glutathione disulfide; Asa, ascorbate; MDHA, monodehydroascorbate; DHA, dehydroascorbate
Paper: Transcriptomics Reveals an Energy-Saving Metabolic Switch in an Extremophilic Red Microalga Cyanidioschyzon merolae Under Nickel Stress. Sergio Santaeufemia, et al. Int J Mol Sci. 2025 May;26(10). PMC12112623, F5
Pathway figure: Ni-oxidative response machinery in C
